Abcc9, Hdac3 mouse PMID:25556659
GO-CAM causal activity model. Organism: Mus musculus.
Gene products: Ankrd11, Hdac3

Activities:
1. activity of Ankrd11 [mutant phenotype: PMID 25556659]
   occurs in: neural cell [PMID 25556659]
   is causally upstream of or within nervous system development [mutant phenotype: PMID 25556659]

2. activity of Ankrd11 [mutant phenotype: PMID 25556659]
   occurs in: neural cell [PMID 25556659]
   is causally upstream of or within localization of cell [mutant phenotype: PMID 25556659]

3. activity of Ankrd11 [mutant phenotype: PMID 25556659]
   occurs in: neural cell [PMID 25556659]
   is causally upstream of or within gene expression [mutant phenotype: PMID 25556659]

4. activity of Ankrd11 [mutant phenotype: PMID 25556659]
   occurs in: neural cell [PMID 25556659]
   is causally upstream of or within protein acetylation [mutant phenotype: PMID 25556659]

5. activity of Ankrd11 [mutant phenotype: PMID 25556659]
   is causally upstream of or within neural precursor cell proliferation [mutant phenotype: PMID 25556659]

6. activity of Ankrd11 [mutant phenotype: PMID 25556659]
   is causally upstream of or within neurogenesis [mutant phenotype: PMID 25556659]

7. activity of Ankrd11 [mutant phenotype: PMID 25556659]
   is causally upstream of or within social behavior [mutant phenotype: PMID 25556659]

8. activity of Ankrd11 [direct assay: PMID 25556659]
   occurs in: chromatin [PMID 25556659]

9. activity of Hdac3 [direct assay: PMID 25556659]
   occurs in: chromatin [PMID 25556659]

10. activity of Hdac3 [direct assay: PMID 25556659]
   is causally upstream of or within neural precursor cell proliferation [direct assay: PMID 25556659]

11. activity of Ankrd11 [mutant phenotype: PMID 25556659]
   is causally upstream of or within cognition [mutant phenotype: PMID 25556659]